Nitric Oxide
Bos taurus, Comparative Toxicogenomics Database, MeSH D009569

Nitric Oxide results in increased expression of protein:
- HMOX1 (PMID 19131585)

Nitric Oxide affects the expression of mRNA:
- SOD1 (PMID 20519832)

Interactions in context:
- (2-boronoethyl)-cysteine inhibits the reaction [[AGT protein modified form results in increased expression of ARG1 protein] inhibits the reaction [[Ionomycin results in increased activity of NOS2 protein] which results in increased chemical synthesis of Nitric Oxide]] (PMID 21289285)
- 2-methyl-1-((4-methyl-5-isoquinolinyl)sulfonyl)homopiperazine inhibits the reaction [AGT protein modified form inhibits the reaction [[Ionomycin results in increased activity of NOS2 protein] which results in increased chemical synthesis of Nitric Oxide]] (PMID 21289285)
- 4-(4-fluorophenyl)-2-(4-hydroxyphenyl)-5-(4-pyridyl)imidazole inhibits the reaction [AGT protein modified form inhibits the reaction [[Ionomycin results in increased activity of NOS2 protein] which results in increased chemical synthesis of Nitric Oxide]] (PMID 21289285)
- AGT protein modified form inhibits the reaction [[Ionomycin results in increased activity of NOS2 protein] which results in increased chemical synthesis of Nitric Oxide] (PMID 21289285)
- [AGT protein modified form results in increased expression of ARG1 protein] inhibits the reaction [[Ionomycin results in increased activity of NOS2 protein] which results in increased chemical synthesis of Nitric Oxide] (PMID 21289285)
- Simvastatin inhibits the reaction [AGT protein modified form inhibits the reaction [[Ionomycin results in increased activity of NOS2 protein] which results in increased chemical synthesis of Nitric Oxide]] (PMID 21289285)
- Y 27632 inhibits the reaction [AGT protein modified form inhibits the reaction [[Ionomycin results in increased activity of NOS2 protein] which results in increased chemical synthesis of Nitric Oxide]] (PMID 21289285)
- [Troglitazone results in increased expression of ASS1 protein] which results in increased abundance of Nitric Oxide (PMID 18375203)
- INS protein results in increased chemical synthesis of Nitric Oxide (PMID 16373398)
- Anisomycin inhibits the reaction [[Ionomycin results in increased activity of NOS2 protein] which results in increased chemical synthesis of Nitric Oxide] (PMID 21289285)
- [Ionomycin results in increased activity of NOS2 protein] which results in increased chemical synthesis of Nitric Oxide (PMID 21289285)
- [4-hydroxy-2-nonenal results in decreased phosphorylation of NOS3 protein] which results in decreased chemical synthesis of Nitric Oxide (PMID 17872449)
- 8-Bromo Cyclic Adenosine Monophosphate inhibits the reaction [[arsenite results in decreased expression of NOS3 protein] which results in decreased chemical synthesis of Nitric Oxide] (PMID 18309289)
- [arsenite results in decreased expression of NOS3 protein] which results in decreased chemical synthesis of Nitric Oxide (PMID 18309289)
- [Bezafibrate results in increased expression of and results in increased activity of and results in increased phosphorylation of NOS3 protein] which results in increased chemical synthesis of Nitric Oxide (PMID 16256120)
- Dexamethasone inhibits the reaction [[VEGFA protein results in increased phosphorylation of and results in increased activity of NOS3 protein] which results in increased chemical synthesis of Nitric Oxide] (PMID 23426970)
- NOS3 protein results in increased chemical synthesis of Nitric Oxide (PMID 18556569)
- NOX5 protein promotes the reaction [NOS3 protein results in increased chemical synthesis of Nitric Oxide] (PMID 18556569)
- [Resveratrol results in increased phosphorylation of and results in increased activity of NOS3 protein] which results in increased chemical synthesis of Nitric Oxide (PMID 20978231)
- [VEGFA protein results in increased phosphorylation of and results in increased activity of NOS3 protein] which results in increased chemical synthesis of Nitric Oxide (PMID 23426970)
- [S100B protein binds to S100B protein] which results in increased abundance of Nitric Oxide (PMID 10666291)
- Nitric Oxide affects the expression of and affects the activity of SOD1 protein (PMID 20519832)

Effects on cell and tissue processes:
- [Nitroprusside results in increased abundance of Nitric Oxide] which results in increased apoptotic DNA fragmentation, in Kidney Glomerulus, Endothelial Cells, Cells, Cultured (PMID 8982730)
- [S-Nitrosoglutathione results in increased abundance of Nitric Oxide] which results in increased apoptotic DNA fragmentation, in Kidney Glomerulus, Endothelial Cells, Cells, Cultured (PMID 8982730)
- [Nitroprusside results in increased abundance of Nitric Oxide] which results in increased apoptotic process, in Kidney Glomerulus, Endothelial Cells, Cells, Cultured (PMID 8982730)
- [S-Nitrosoglutathione results in increased abundance of Nitric Oxide] which results in increased apoptotic process, in Kidney Glomerulus, Endothelial Cells, Cells, Cultured (PMID 8982730)
- [Acetylcholine affects nitric oxide metabolic process] which results in increased abundance of Nitric Oxide, in Aorta, Endothelial Cells (PMID 30662585)
- astaxanthine inhibits the reaction [[lipopolysaccharide, E coli O55-B5 affects nitric oxide metabolic process] which results in increased abundance of Nitric Oxide], in Mammary Glands, Animal, Epithelial Cells, Cells, Cultured (PMID 32770857)
- [KNG1 protein affects nitric oxide metabolic process] which results in increased abundance of Nitric Oxide, in Aorta, Endothelial Cells (PMID 30662585)
- [lipopolysaccharide, E coli O55-B5 affects nitric oxide metabolic process] which results in increased abundance of Nitric Oxide, in Mammary Glands, Animal, Epithelial Cells, Cells, Cultured (PMID 32770857)
- MitoTEMPO inhibits the reaction [[KNG1 protein affects nitric oxide metabolic process] which results in increased abundance of Nitric Oxide], in Aorta, Endothelial Cells (PMID 30662585)
- PTH protein inhibits the reaction [[KNG1 protein affects nitric oxide metabolic process] which results in increased abundance of Nitric Oxide], in Aorta, Endothelial Cells (PMID 30662585)
- Ru 360 inhibits the reaction [PTH protein inhibits the reaction [[KNG1 protein affects nitric oxide metabolic process] which results in increased abundance of Nitric Oxide]], in Aorta, Endothelial Cells (PMID 30662585)
